Category: Epilepsy, Absence, Atypical
Organism: Homo sapiens
Source: DisGeNet, disease

Members (8):
CACNA1A, CACNA1H, CACNA2D2, EFHC1, GABRB3, GABRG2, JRK, KCNK9